Pathway figure: Resistance to targeted therapies in melanoma
Paper: No longer an untreatable disease: How targeted and immunotherapies have changed the management of melanoma patients. Maria Romina Girotti, et al. Mol Oncol. 2014 Sep;8(6):1140-1158. PMC5528622, F3
Text mining of the figure suggests these Homo sapiens genes: EGFR, PDGFRB, IGF1R, NRAS, BRAF, PTEN

Caption: Mechanisms of resistance to targeted therapies in melanoma. The remarkable clinical efficacy of BRAF inhibitors in mutant BRAF melanoma is limited by acquired and intrinsic drug resistance, with several mechanisms having been described. Upstream the RAS/RAF/MEK/ERK pathway, activation or upregulation of RTKs such as IGF‐1R, PDGFRα and EGFR signalling through SFKs (SRC family kinases). Downstream the RTKs, on the RAS/RAF/MEK/ERK axis, mutations in RAS, amplification of CRAF and BRAF, expression of truncated BRAF, mutations in MEK or increased expression of MAP3K8/COT or MLK1‐4. Downstream the RTKs, on alternative signalling pathways, deletions in PTEN and mutations in PI3K and AKT. * indicates mutations or activation/upregulation.
